Organism: Xanthomonas campestris pv. campestris (strain ATCC 33913 / DSM 3586 / NCPPB 528 / LMG 568 / P 25)

Member: Elongation factor P, gene efp (XCC2272), UniProt Q8P8G9
  Location: Cytoplasm
  Function: Involved in peptide bond synthesis. Alleviates ribosome stalling that occurs when 3 or more consecutive Pro residues or the sequence PPG is present in a protein, possibly by augmenting the peptidyl transferase activity of the ribosome. Modification of Lys-34 is required for alleviation.
  Evidence for the pathway: by sequence model
Member: Elongation factor protein EfpL, gene efpL (XCC1830), UniProt Q8P9M3
  Location: Cytoplasm
  Function: Involved in peptide bond synthesis. Alleviates ribosome stalling at di-proline-containing sequences; in rare cases stalled nascent peptides lacking di-Pro can also be rescued.
  Evidence for the pathway: by sequence model

Pathway: polypeptide chain elongation (protein biosynthesis) in Xanthomonas campestris pv. campestris (strain ATCC 33913 / DSM 3586 / NCPPB 528 / LMG 568 / P 25).
